# copper(1+)
Type: small molecule
Organism: Homo sapiens
Identifier: CHEBI:49552

Targets:
1. copper(1+) (small molecule) up-regulates the activity of SOD1 by chemical activation. PMID 1542024
2. copper(1+) (small molecule) up-regulates the activity of SOD2 by chemical activation. PMID 1542024
3. copper(1+) (small molecule) up-regulates the activity of SOD3 by chemical activation. PMID 1542024